aminoglycoside 3-N-acetyltransferase
EC 2.3.1.81
Class: Transferases > Acyltransferases > Transferring groups other than aminoacyl groups
Systematic name: acetyl-CoA:2-deoxystreptamine-antibiotic N3-acetyltransferase
Also called: 3-aminoglycoside acetyltransferase; 3-N-aminoglycoside acetyltransferase; aminoglycoside N3-acetyltransferase; acetyl-CoA:2-deoxystreptamine-antibiotic N3'-acetyltransferase (incorrect); aminoglycoside N3'-acetyltransferase (incorrect)

[Reaction]
* acetyl-CoA + a 2-deoxystreptamine antibiotic = CoA + N3-acetyl-2-deoxystreptamine antibiotic

[Reactions in KEGG]
* Acetyl-CoA + Gentamicin C <=> CoA + N3-Acetylgentamicin C (R03767)
* Acetyl-CoA + 2-Deoxystreptamine antibiotic <=> CoA + N3-Acetyl-2-deoxystreptamine antibiotic (R04348)

[Substrates]
* acetyl-CoA; 2-deoxystreptamine antibiotic

[Products]
* CoA; N3-acetyl-2-deoxystreptamine antibiotic

[Comment]
* Different from EC 2.3.1.60 gentamicin 3-N-acetyltransferase. A wide range of antibiotics containing the 2-deoxystreptamine ring can act as acceptors, including gentamicin, kanamycin, tobramycin, neomycin and apramycin.

[Orthologs]
* aminoglycoside 3-N-acetyltransferase IV (aac3-IV, K19276)
* aminoglycoside 3-N-acetyltransferase II (aac3-II, K19275)
* aminoglycoside 3-N-acetyltransferase VI (aac3-VI, K19277)
* aminoglycoside 3-N-acetyltransferase (aacC, K00662)

[History]
* EC 2.3.1.81 created 1984, modified 2015

[References]
* Davies J and O'Connor S. Enzymatic modification of aminoglycoside antibiotics: 3-N-acetyltransferase with broad specificity that determines resistance to the novel aminoglycoside apramycin. Antimicrob Agents Chemother 14:69-72 (1978) PMID:356726
